Ortholog: T-cell acute lymphocytic leukemia protein
KEGG ortholog K09068
Symbol: TAL

Diseases
* T-cell acute lymphoblastic leukemia (H00002)

Functional classification
* KEGG Orthology (KO) > Brite Hierarchies > Protein families: genetic information processing > Transcription factors
* Transcription factors > Eukaryotic type > Basic helix-loop-helix (bHLH) > Tal/Twist/Atonal/Hen, Lymphoid factors

Genes in model organisms
* Homo sapiens (human): TAL1, TAL2
* Mus musculus (house mouse): Tal1, Tal2
* Drosophila melanogaster (fruit fly): HLH3B
* Rattus norvegicus (rat): Tal1, Tal2
* Danio rerio (zebrafish): tal1, tal2

References
* Gering M et al. The SCL gene specifies haemangioblast development from early mesoderm. EMBO J 17:4029-45 (1998) PMID:9670018
* Ghosh I et al. DNA binding properties of basic helix-loop-helix fusion proteins of Tal and E47. J Pept Res 57:354-60 (2001) doi:10.1034/j.1399-3011.2001.00846.x
